Lactb2 (MGI:MGI:2442551)
GO-CAM causal activity model. Organism: Mus musculus.

Other statements:
- Lactb2 (located in mitochondrion (part of brain)) [high throughput direct assay: PMID 14651853]
- Lactb2 (located in mitochondrion (part of heart)) [high throughput direct assay: PMID 14651853]
- Lactb2 (located in mitochondrion (part of liver)) [high throughput direct assay: PMID 14651853]
- Lactb2 (located in mitochondrion (part of metanephros)) [high throughput direct assay: PMID 14651853]
- Lactb2 (located in mitochondrion) [high throughput direct assay: PMID 18614015]